EC 3.4.24.35: gelatinase B (BRENDA) (part 8 of 8)
Reaction: Cleavage of gelatin types I and V and collagen types IV and V

Musumeci, G.; Magro, G.; Cardile, V.; Coco, M.; Marzagalli, R.; Castrogiovanni, P.; Imbesi, R.; Graziano, A.; Barone, F.; Di Rosa, M.; Castorina, S.; Castorina, A. Characterization of matrix metalloproteinase-2 and -9, ADAM-10 and N-cadherin expression in human glioblastoma multiforme (2015), Cell Tissue Res., 362, 45-60.
Organisms: Homo sapiens
Protein: MMP9 (P14780)
Natural substrates and products: Gelatin + H2O -> ?
Function: physiological function (the enzyme act as important oncogenes that improve invasiveness of cancer cells. MMP-9 activity is constitutively heightened in tissue samples from primary glioblastoma multiforme, the most common and aggressive malignant primary brain tumor in humans)
Localisation: extracellular
Source tissue: brain; glioblastoma cell (the enzyme is upregulated compared to control brain); quantitative real time PCR enzyme expression analysis and immunohistochemic analysis in glioblastoma, MMP-9 activity is constitutively heightened in tissue samples from primary glioblastoma multiforme, the most common and aggressive malignant primary brain tumor in humans
Cloning: gene MMP-9, quantitative real time PCR expression analysis in glioblastoma
Names used: matrix metallopeptidase 9; matrix metalloproteinase-9; MMP-9

Monsonego-Ornan, E.; Kosonovsky, J.; Bar, A.; Roth, L.; Fraggi-Rankis, V.; Simsa, S.; Kohl, A.; Sela-Donenfeld, D. Matrix metalloproteinase 9/gelatinase B is required for neural crest cell migration (2012), Dev. Biol., 364, 162-177.
Organisms: Gallus gallus
Protein: Lohman
Natural substrates and products: Gelatin + H2O -> (not stated); Gelatin + H2O; comment, then products: Lohman; Laminin + H2O; comment, then products: degradation (not stated); Laminin + H2O; comment, then products: Lohman degradation (not stated)
Substrates and products: Gelatin + H2O -> (not stated); Gelatin + H2O -> Lohman; Laminin + H2O degradation; products: (not stated); Laminin + H2O degradation; products: Lohman
Metals and ions: Zn2+ zinc metalloprotease
Inhibitors (-): MMP9 inhibitor I
Function: malfunction enzyme inhibition prevents neural crest cells delamination and migration; enzyme MMP9 promotes neural crest cell emigration from the neural tube by enhancing breakage of laminin at the basement-membrane, mechanism of activity, overview; physiological function enzyme matrix metalloproteinase 9/gelatinase B is required for neural crest cell migration, which are neuroepithelial progenitors that convert into mesenchyme and migrate along defined paths throughout the embryo. The enzyme plays a role during neural crest cell detachment from the neural tube, overview
Source tissue: chondrocyte; embryo in the lumen of the cranial and cervical neural tubes; neural crest cell distribution of MMP9 in both emigrating and migrating neural crest cells, overview; neural tube
Cloning: gene MMP9, cloning of an enzyme fragment, containing an ATG start codon, signal peptide, prodomain sequence, active site, fibronectin II repeat domain and zinc binding sequence,from chondrocyte cDNA, stable recombinant expression in a rat chondrosarcoma cell line
Names used: gelatinase B; Matrix metalloproteinase 9; MMP9

Sands, M.F. Localization of matrix metalloproteinase (MMP)-9 in lung tissue of a murine model of allergic asthma (2012), Immunol. Invest., 41, 87-96.
Organisms: Mus musculus, Mus musculus C57BL/6
Protein: Mmp9 (P41245) [Mus musculus, Mus musculus C57BL/6]
Inhibitors (-): tissue inhibitor of metalloproteinases 1 (TIMP-1) [Mus musculus]
Function: malfunction (administration of MMP-9 specific siRNA to the lungs of sensitized animals would abrogate development of an asthma phenotype, with endpoints of reduced airway hypersensitivity, less inflammation and tissue remodeling, less cellular migration of lymphocytes and eosinophils, and less activation of inflammatory cells, in both BAL fluids and lung tissues) [Mus musculus]
Source tissue: epithelial cell [Mus musculus]; lung (method development and evaluation for immunostaining MMP-9 in mouse lung paraffin-embedded tissue utilizing human ovary as a control, overview. MMP-9 localization in lung tissue of a murine model of allergic asthma induced by chicken ovalbumin. The murine model of allergic asthma consists of a tissue inhibitor of metalloproteinase (TIMP)-1 genetic knockout backcrossed over 10 generations from 129/sv mice on a C57Bl/6 background) [Mus musculus]; lymphocyte [Mus musculus]; macrophage [Mus musculus]; monocyte [Mus musculus]; neutrophil [Mus musculus]
Names used: gelatinase B [Mus musculus]; matrix metalloproteinase-9 [Mus musculus]; MMP-9 [Mus musculus]

Bellini, T.; Trentini, A.; Manfrinato, M.; Tamborino, C.; Volta, C.; Di Foggia, V.; Fainardi, E.; Dallocchio, F.; Castellazzi, M. Matrix metalloproteinase-9 activity detected in body fluids is the result of two different enzyme forms (2012), J. Biochem., 151, 493-499.
Organisms: Homo sapiens
Protein: MMP9 (P14780)
Natural substrates and products: Gelatin + H2O -> ?
Substrates and products: 4-aminophenylmercuric acetate activation induces an autoproteolytic activation of the enzyme zymogen causing the removal of the propeptide followed by a further breakage and subsequent formation of a N- and C-truncated form of 67 kDa
Activators (+): enzyme MMP-9 is released in the inactive form as proenzyme and can be secreted in physical association with its specific tissue inhibitor (TIMP-1) as proMMP-9/TIMP-1 complex or as TIMP-1 free protein. Activation of MMP-9 requires a complex network of mechanisms involving other matrix metalloproteases
Inhibitors (-): tissue inhibitor of metalloproteinases 1 (TIMP-1, the 65 kDa enzyme form lacking both the N- and C-terminal domains cannot be inhibited by TIMP-1 in contrast to the mature 82 kDa enzyme form)
Function: malfunction (a truncated 65 kDa enzyme lacks the haemopexin domain required for the high-affinity binding of the tissue inhibitor TIMP-1, and can be evaluated by activity assay in the presence of tissue inhibitor of metalloproteinases 1, TIMP-1)
Source tissue: blood serum; enzyme MMP-9 is released in the inactive form as proenzyme and can be secreted in physical association with its specific tissue inhibitor (TIMP-1) by monocyte/macrophage cells as proMMP-9/TIMP-1 complex or as TIMP-1 free protein by tertiary granules of neutrophil cells
Post-translational modification: proteolytic modification (enzyme MMP-9 is released in the inactive form as proenzyme as proMMP-9/TIMP-1 complex or as TIMP-1 free protein. Activation of MMP-9 requires a complex network of mechanisms involving other matrix metalloproteases. In vitro activation of enzyme matrix metalloproteinase-9 with MMP-3, EC 3.4.24.17, shows the presence of two different forms: an 82 kDa, N-terminal truncated form, and a 65 kDa, N- and C-terminal truncated form. 4-Aminophenylmercuric acetate activation induces an autoproteolytic activation causing the removal of the propeptide followed by a further breakage and subsequent formation of a N- and C-truncated form of 67 kDa)
Subunits: x * 65000, active matured, truncated enzyme form lacking both the N- and C-terminal domains, SDS-PAGE, x * 82000, activated mature enzyme, SDS-PAGE
Molecular weight: 65000 Da (x * 65000, active matured, truncated enzyme form lacking both the N- and C-terminal domains, SDS-PAGE, x * 82000, activated mature enzyme, SDS-PAGE); 65000-82000 Da (major circulating MMP-9 enzyme forms: 92 kDa proMMP-9, and active 82 kDa and 65 kDa enzyme forms); 82000 Da (x * 65000, active matured, truncated enzyme form lacking both the N- and C-terminal domains, SDS-PAGE, x * 82000, activated mature enzyme, SDS-PAGE)
pH optimum: 7.6 (assay at)
Temperature optimum: 37 °C (assay at)
Purification: native enzyme from serum samples by concanavalin-A and gelatin afffinity chromatography, and ultrafiltration
Names used: gelatinase B; matrix metalloproteinase-9; MMP-9

Aston-Mourney, K.; Zraika, S.; Udayasankar, J.; Subramanian, S.; Green, P.; Kahn, S.; Hull, R. Matrix metalloproteinase-9 reduces islet amyloid formation by degrading islet amyloid polypeptide (2013), J. Biol. Chem., 288, 3553-3559.
Organisms: Homo sapiens, Mus musculus, Mus musculus C57BL/6 x DBA/2
Protein: MMP9 (P14780) (gene MMP9) [Homo sapiens]; Mmp9 (P41245) (gene MMP9) [Mus musculus, Mus musculus C57BL/6 x DBA/2]
Natural substrates and products: Gelatin + H2O -> ? [Homo sapiens, Mus musculus, Mus musculus C57BL/6 x DBA/2]; islet amyloid polypeptide + H2O -> ? (enzyme MMP-9 degrades amyloidogenic human islet amyloid polypeptide but not nonamyloidogenic mouse islet amyloid polypeptide) [Mus musculus, Mus musculus C57BL/6 x DBA/2]; islet amyloid polypeptide + H2O -> ? (enzyme MMP-9 degrades amyloidogenic humanislet amyloid polypeptide but not nonamyloidogenic mouse islet amyloid polypeptide) [Homo sapiens]
Inhibitors (-): GM6001 [Homo sapiens, Mus musculus]; MMP-9 inhibitor I [Homo sapiens, Mus musculus]
Function: malfunction (in an islet culture model where human islet amyloid polypeptide transgenic mouse islets develop amyloid but nontransgenic islets do not, a broad spectrum MMP inhibitor (GM6001) and an MMP-2/9 inhibitor increases amyloid formation and the resultant beta-cell apoptosis) [Homo sapiens, Mus musculus]; physiological function (because islet MMP-9 mRNA levels are decreased in type 2 diabetic subjects, islet MMP-9 activity may also be decreased in human type 2 diabetes, thereby contributing to increased islet amyloid deposition and beta-cell loss. Matrix metalloproteinase-9 reduces islet amyloid formation by degrading islet amyloid polypeptide, the constituent of amyloid deposits in Alzheimer's disease) [Homo sapiens]; physiological function (matrix metalloproteinase-9 reduces islet amyloid formation by degrading islet amyloid polypeptide, the constituent of amyloid deposits in Alzheimer's disease) [Mus musculus]
Expression: down-regulated (islet MMP-9 mRNA levels are decreased in type 2 diabetic subjects) [Homo sapiens]
Localisation: extracellular [Homo sapiens, Mus musculus]
Source tissue: pancreatic islet [Homo sapiens, Mus musculus]
Variants: in an islet culture model where human islet amyloid polypeptide transgenic mouse islets develop amyloid but nontransgenic islets do not, a broad spectrum MMP inhibitor (GM6001) and an MMP-2/9 inhibitor increases amyloid formation and the resultant beta-cell apoptosis [Homo sapiens, Mus musculus]
Cloning: gene MMP9, quantitative real-time PCR enzyme expression analysis [Homo sapiens, Mus musculus]
Names used: gelatinase [Homo sapiens, Mus musculus]; matrix metalloproteinase-9 [Homo sapiens, Mus musculus]; MMP9 [Homo sapiens, Mus musculus]

Zhao, J.; Li, G.; Zhao, Z.; Wang, J.; Gao, G.; He, S. Matrix metalloproteinase-9 expression is increased in astrocytic glioma and associated with prognosis of patients (2012), Jpn. J. Clin. Oncol., 42, 1060-1065.
Organisms: Homo sapiens
Protein: MMP9 (P14780)
Localisation: cytoplasm
Source tissue: astrocyte; astrocytic glioma cell (increased enzyme expression, the positive ratio of MMP-9 tends to increase from Grade II to Grade IV glioma and strong positive MMP-9 staining is more frequently detected in high-grade glioma, association between matrix metalloproteinase-9 expression and survival of patients); central nervous system (localized mainly in the cytoplasm of neoplastic astrocytes); enzyme immunohistochemic analysis of 237 samples, overview
Application: diagnostics (matrix metalloproteinase-9 expression in glioma is an independent prognostic factor of patients, which might be a potential diagnostic and therapeutic target of astrocytic glioma); medicine (matrix metalloproteinase-9 expression in glioma is an independent prognostic factor of patients, which might be a potential diagnostic and therapeutic target of astrocytic glioma)
Names used: matrix metalloproteinase-9; MMP-9

Francis, C.E.; Bai, Y. Differential expression of cyclosporine A-Induced calcineurin isoform-specific matrix metalloproteinase 9 (MMP-9) in renal fibroblasts (2018), Biochem. Biophys. Res. Commun., 503, 2549-2554 .
Organisms: Mus musculus
Protein: Mmp9 (P41245)
Expression: up-regulated (MMP-9 secretion is CnA-isoform specific, i.e. the CnAbeta isoform contributes to the CsA-induced upregulation of MMP-9 while the CnAalpha does not)
Source tissue: kidney (fibroblast)
Names used: Matrix metalloproteinase 9; MMP-9

Lesniak-Walentyn, A.; Hrabia, A. Expression and localization of matrix metalloproteinases (MMP-2, -7, -9) and their tissue inhibitors (TIMP-2, -3) in the chicken oviduct during maturation (2016), Cell Tissue Res., 364, 185-197 .
Organisms: Gallus gallus, Gallus gallus Hy-Line Brown
Protein: Q9DE15 [Gallus gallus, Gallus gallus Hy-Line Brown]
Natural substrates and products: Gelatin + H2O -> ? [Gallus gallus, Gallus gallus Hy-Line Brown]
Metals and ions: Zn2+ (metalloproteinase) [Gallus gallus]
Function: physiological function (potential role of the MMP system in avian oviduct development, avian reproductive system differs from that of mammals. The gelatinases, stromelysins and matrilysins, all belonging to the MMP family, are capable of degrading major constituents of basement membranes, including type IV collagen, laminin and fibronectin. Gelatinolytic activity of MMPs in the chicken oviduct during maturation, overview) [Gallus gallus]
Localisation: extracellular [Gallus gallus]; enzyme localization and comparison to other MMPs, immunohistochemic analysis [Gallus gallus]
Source tissue: quantitative enzyme tissue expression analysis in the chicken oviduct during maturation [Gallus gallus]; oviduct (infundibulum, magnum, isthmus, and shell gland. Developmental changes, overview) [Gallus gallus]
Subunits: x * 82000, mature active enzyme, SDS-PAGE [Gallus gallus]
Cloning: gene MMP9, quantitative RT-PCR enzyme expression analysis [Gallus gallus]
Names used: gelatinase [Gallus gallus]; MMP-9 [Gallus gallus]

Meffert, P.; Tscheuschler, A.; Beyersdorf, F.; Heilmann, C.; Kocher, N.; Uffelmann, X.; Discher, P.; Rylski, B.; Siepe, M.; Kari, F.A. Characterization of serum matrix metalloproteinase 2/9 levels in patients with ascending aortic aneurysms (2017), Interact. Cardiovasc. Thorac. Surg., 24, 20-26 .
Organisms: Homo sapiens
Protein: MMP9 (P14780)
Source tissue: blood serum (serum MMP9 levels are significantly associated with hyperlipidaemia)
Application: medicine (serum MMP9 levels are significantly associated with hyperlipidaemia)
Names used: MMP9

Ugarte-Berzal, E.; Vandooren, J.; Bailon, E.; Opdenakker, G.; Garcia-Pardo, A. Inhibition of MMP-9-dependent degradation of gelatin, but not other MMP-9 substrates, by the MMP-9 hemopexin domain blades 1 and 4 (2016), J. Biol. Chem., 291, 11751-11760 .
Organisms: Homo sapiens
Protein: MMP9 (P14780)
Substrates and products: DNP-Pro-cyclohexyl-Ala-Gly-Cys(Me)-His-Ala-Lys(N-Me-Abz)-NH2 + H2O -> DNP-Pro-cyclohexyl-Ala-Gly + Cys(Me)-His-Ala-Lys(N-Me-Abz)-NH2; Gelatin + H2O -> ?; nonmuscular actin + H2O -> ?
Inhibitors (-): hemopexin domain of MMP-9 (the hemopexin domain of MMP-9 inhibits the degradation of gelatin. It also abolishes the degradation of gelatin by MMP-2. Blades 1 and 4 of the PEX9 domain are responsible for the gelatin degradation inhibitory activity of PEX9. The hemopexin domain of MMP-9 does not prevent the degradation of other MMP-9 substrates, such as a fluorogenic peptide, alphaB crystalline, or nonmuscular actin)
pH optimum: 7.5 (assay at)
Temperature optimum: 37 °C (assay at)
Names used: MMP-9

Baez, I.B.; Sampieri, C.L.; Solano, F.C.; Martinez Cazares, M.T.; Montero, H.; Cuevas, R.Z. Activity of matrix metalloproteinase 2 and 9 isoforms in sputum samples from individuals infected with M. tuberculosis (2019), Microb. Pathog., 135, 103607 .
Organisms: Homo sapiens
Protein: MMP9 (P14780)
Natural substrates and products: Gelatin + H2O -> ?
Metals and ions: Zn2+ (a zinc-dependent metalloprotease)
Function: four isoforms of MMP-9 have been reported: the first is a latent form, a zymogen of 92 kDa. The second is obtained by cutting the prodomain of the latent form, resulting in a product of 82 kDa, which produces the active form of the enzyme. The third isoform is a heterodimer that originates from the binding of MMP-9 with the inhibitor TIMP-1, generating a product of 220 kDa. Finally, the fourth isoform corresponds to a 125 kDa heterodimer, made up of MMP-9 associated with lipocalin. Analysis of MMP-9 isoforms identification and determination of activities; physiological function (variations in MMP-9 isoforms are observed, which coincide with the progression of tuberculosis infection. MMP-9 isoforms might influence the formation and progression of granuloma)
Expression: up-regulated (Mycobacterium tuberculosis stimulates matrix metalloproteinases secretion in the host)
Localisation: extracellular (the enzyme is secreted)
Source tissue: sputum (Mycobacterium tuberculosis stimulates matrix metalloproteinases secretion in the host. Analysis of the patterns of matrix metalloproteinase 9 (MMP-9) and 2 (MMP-2) isoforms in sputum samples, overview. Variations in MMP-9 isoforms are observed, which coincide with the progression of tuberculosis infection)
Subunits: four isoforms of MMP-9 have been reported: the first is a latent form, a zymogen of 92 kDa. The second is obtained by cutting the prodomain of the latent form, resulting in a product of 82 kDa, which produces the active form of the enzyme. The third isoform is a heterodimer that originates from the binding of MMP-9 with the inhibitor TIMP-1, generating a product of 220 kDa. Finally, the fourth isoform corresponds to a 125 kDa heterodimer, made up of MMP-9 associated with lipocalin. Analysis of MMP-9 isoforms identification and determination of activities
Cloning: gene MMP9, quantitative RT-PCR enzyme expression analysis
Names used: Matrix metalloproteinase 9; MMP-9

Abu Bakar, A.R.; Ripen, A.M.; Merican, A.F.; Mohamad, S.B. Enzymatic inhibitory activity of Ficus deltoidea leaf extract on matrix metalloproteinase-2, 8 and 9 (2019), Nat. Prod. Res., 33, 1765-1768 .
Organisms: Homo sapiens
Protein: MMP9 (P14780)
Metals and ions: Zn2+ (zinc-dependent metalloproteinase)
Inhibitors (-): isovitexin (interacts with enzyme residues Glu241, Ala242, Pro255, Pro254, Thr251, Leu222, Tyr248, Arg241, Met247, His226, and Glu227, binding structure analysis, and modeling, overview); Ficus deltoidea leaf extract inhibits matrix metalloproteinase-2, 8 and 9, molecular docking, molecular dynamics, molecular dynamic simulation analysis, overview. Computational docking analysis reveals that vitexin and isovitexin binds to the active site of the three tested MMPs; N-isobutyl-N-(4-methoxyphenylsulfonyl)glycyl hydroxamic acid (NNGH); vitexin (interacts with enzyme residues Gly186, Pro246, His236, Met247, Tyr248, Val223, and Leu188, binding structure analysis, and modeling, overview)
Source tissue: commercial preparation; EAhy 926 cell
pH optimum: 7.4 (assay at)
Temperature optimum: 37 °C (assay at)
Cloning: gene MMP9, quantitative RT-PCR enzyme expression analysis
Names used: matrix metalloproteinase-9; MMP-9

Ugarte-Berzal, E.; Berghmans, N.; Boon, L.; Martens, E.; Vandooren, J.; Cauwe, B.; Thijs, G.; Proost, P.; Van Damme, J.; Opdenakker, G. Gelatinase B/matrix metalloproteinase-9 is a phase-specific effector molecule, independent from Fas, in experimental autoimmune encephalomyelitis (2018), PLoS ONE, 13, e0197944 .
Organisms: Mus musculus
Protein: Mmp9 (P41245)
Function: physiological function (matrix metalloproteinase-9 is a phase-specific effector molecule, independent from Fas, in experimental autoimmune encephalomyelitis. MMP-9 triggers multiple sclerosis and the animal model of experimental autoimmune encephalomyelitis by the breakdown of the blood-brain barrier)
Expression: up-regulated (the levels of MMP-9 are increased in the brain and in the peripheral organs after induction of experimental autoimmune encephalomyelitis. After 40 days all the animals recover and do not show signs of experimental autoimmune encephalomyelitis. The absence of MMP-9 in the remission phase suggests a protective role of MMP-9 in the late phase of the disease, because single mmp-9-/- mice present a delayed remission in comparison with wild-type animals suggesting a phase-dependent role of MMP-9 in the disease. MMP-9 levels remain increased in the brains and, to a higher extend, in the spleens of the wild-type mice even during the remission phase, which is in line with the role of MMP-9 as a useful marker and a protective factor for experimental autoimmune encephalomyelitis in the remission phase)
Names used: gelatinase B; matrix metalloproteinase-9; MMP-9

Mohseni, S.; Moghadam, T.T.; Dabirmanesh, B.; Khajeh, K. Expression, purification, refolding and invitro recovery of active full length recombinant human gelatinase MMP-9 in Escherichia coli (2016), Protein Expr. Purif., 126, 42-48 .
Organisms: Homo sapiens
Protein: MMP9 (P14780)
Substrates and products: Gelatin + H2O -> ?
Metals and ions: Ca2+ (calcium and zinc dependent metalloproteinase); Zn2+ (calcium and zinc dependent metalloproteinase)
Inhibitors (-): EDTA (2 mM, severely inhibits enzyme activity due to chelation of metal ions)
pH optimum: 7.8 (gelatinolytic activity)
Temperature optimum: 37 °C (assay at)
Cloning: expression in the form of inclusion bodies in Escherichia coli BL21, using pET21a vector
Purification: purification, refolding and in vitro recovery of active full length recombinant human gelatinase MMP-9
Renaturation: the effect of pH (in the range of 4.5-9.5) is investigated on the refolding of recombinant human MMP-9 by urea gradient method. Maximum recovery is obtained at pH 7.8 (with NaCl and Tris-HCl buffer)
Names used: MMP-9

Nicolai, E.; Sinibaldi, F.; Sannino, G.; Lagana, G.; Basoli, F.; Licoccia, S.; Cozza, P.; Santucci, R.; Piro, M.C. Omega-3 and omega-6 fatty acids act as inhibitors of the matrix metalloproteinase-2 and matrix metalloproteinase-9 activity (2017), Protein J., 36, 278-285 .
Organisms: Homo sapiens
Protein: MMP9 (P14780)
Substrates and products: Mca-KPLGL-(Dpa)-AR-NH2 + H2O -> ?; enzyme activity is determined using human teeth as substrate
Metals and ions: Ca2+ (required); Zn2+ (a zinc-dependent metalloprotease)
Inhibitors (-): alpha-linolenic acid; docosahexaenoic acid; gamma-linolenic acid; linoleic acid; omega-3 and omega-6 fatty acids act as inhibitors of matrix metalloproteinase-9 activity. Omega-3 and omega-6 fatty acids contribute to the structure and function of the phospholipid bilayers in cellular membranes and act as precursors of lipid-mediated signaling molecules; oleic acid
Localisation: extracellular (the enzyme is secreted)
Source tissue: commercial preparation
Post-translational modification: proteolytic modification (activation of pro-MMP-2 with 1 mM APMA (p-aminophenylmercuric acetate) overnight at 37°C, in buffer containing 50 mM Tris-HCl, pH 7.5, 150 mM NaCl, 10 mM CaCl2, and 0.05% Brij L23)
pH optimum: 7.5 (assay at)
Temperature optimum: 20-22 °C (assay at)
Cloning: gene MMP9, quantitative RT-PCR enzyme expression analysis
Names used: Matrix metalloproteinase 9; MMP-9; progelatinase

Yuan, G.; Chen, L.; Feng, J.; Yang, G.; Ni, Q.; Xu, X.; Wan, C.; Lindsey, M.; Donly, K.J.; MacDougall, M.; Chen, Z.; Chen, S. Dentin sialoprotein is a novel substrate of matrix metalloproteinase 9 in vitro and in vivo (2017), Sci. Rep., 7, 42449 .
Organisms: Mus musculus
Protein: Mmp9 (P41245)
Natural substrates and products: dentin sialoprotein + H2O -> ? (the enzyme highly efficiently cleaves dentin sialoprotein into distinct fragments in vitro, and the deletion of Mmp9 causes improper processing of dentin sialoprotein in natural teeth)
Function: malfunction (the enzyme is important for tooth development. Teeth of Mmp9-/- mice displayed a phenotype similar to dentinogenesis imperfecta, including decreased dentin mineral density, abnormal dentin architecture, widened predentin and irregular predentin-dentin boundary)
Source tissue: tooth (MMP9 is expressed in teeth from early embryonic to adult stage)
Names used: Matrix metalloproteinase 9; MMP9